Smallbone2013 - Human metabolism global reconstruction (recon 2.1x) (BioModels MODEL1311110001)

Smallbone2013 - Human metabolism global reconstruction (recon 2.1x)

Recon 2.1x.

This model is described in the article:

Kieran Smallbone
Molecular Networks (q-bio.MN)

Abstract:

Recon 2 is a highly curated reconstruction of the human metabolic network. Whilst the network is state of the art, it has shortcomings, including the presence of unbalanced reactions involving generic metabolites. By replacing these generic molecules with each of their specific instances, we can ensure full elemental balancing, in turn allowing constraint-based analyses to be performed. The resultant model, called Recon 2.1, is an order of magnitude larger than the original.

To the extent possible under law, all copyright and related or neighbouring rights to this encoded model have been dedicated to the public domain worldwide. Please refer to CC0 Public Domain Dedication for more information.
Publication: Striking a balance with Recon 2.1 | Kieran Smallbone | Molecular Networks (q-bio.MN) 2013 , Other Link (URL): http://arxiv.org/abs/1311.5696 | University of Manchester | Recon 2 is a highly curated reconstruction of the human metabolic network. Whilst the network is state of the art, it has shortcomings, including the presence of unbalanced reactions involving generic metabolites. By replacing these generic molecules with each of their specific instances, we can ensure full elemental balancing, in turn allowing constraint-based analyses to be performed. The resultant model, called Recon 2.1, is an order of magnitude larger than the original.

Format: SBML (L2V4)

Annotations: is; BioModels Database MODEL1311110001; occursIn; Taxonomy Homo sapiens; isVersionOf; isDescribedBy; arXiv 1311.5696